MNXR205654: reaction in the MetaNetX namespace

Reaction: S-adenosyl-L-homocysteine + Protein C-Terminal S-Farnesyl-L-Cysteine Methyl Ester + H(+) = S-adenosyl-L-methionine + Protein C-Terminal S-Farnesyl-L-Cysteine
Mass and charge balanced.
Compounds:
- S-adenosyl-L-homocysteine (MNXM1102167; chebi:57856), C14H20N6O5S, charge 0, SMILES NC1=NC=NC2=C1N=CN2[C@@H]1O[C@H](CSCC[C@H]([NH3+])C(=O)[O-])[C@@H](O)[C@H]1O
- Protein C-Terminal S-Farnesyl-L-Cysteine Methyl Ester (MNXM1563711; vmhM:M00195), C23H37N3O4S*2, charge 0, SMILES [*][C@H](N)C(=O)N[C@@H]([*])C(=O)N[C@@H](CSC/C=C(\C)CC/C=C(\C)CCC=C(C)C)C(=O)OC
- H(+) (MNXM1; mnx:PROTON), H, charge 1, SMILES [H+]
- S-adenosyl-L-methionine (MNXM1363767; chebi:59789), C15H23N6O5S, charge 1, SMILES C[S+](CC[C@H]([NH3+])C(=O)[O-])C[C@H]1O[C@@H](N2C=NC3=C2N=CN=C3N)[C@H](O)[C@@H]1O
- Protein C-Terminal S-Farnesyl-L-Cysteine (MNXM1563710; vmhM:M00194), C22H35N3O4S*2, charge 0, SMILES [*][C@H](N)C(=O)N[C@@H]([*])C(=O)N[C@@H](CSC/C=C(\C)CC/C=C(\C)CCC=C(C)C)C(=O)O

The same reaction in each source database:
- VMH HMR_7168: S-Adenosyl-L-methionine + Protein C-Terminal S-Farnesyl-L-Cysteine => h + S-Adenosyl-L-homocysteine + Protein C-Terminal S-Farnesyl-L-Cysteine Methyl Ester
